Organism: Arabidopsis thaliana

Ligands in cell-cell communication lists:
1. ALDH22A1 (Aldehyde dehydrogenase 22A1): listed by PlantPhoneDB; from STRING
2. GLIP2 (GDSL esterase/lipase 2): listed by PlantPhoneDB; from plant.MAP

Receptor: VMA10